Organism: Bacillus licheniformis (strain ATCC 14580 / DSM 13 / JCM 2505 / CCUG 7422 / NBRC 12200 / NCIMB 9375 / NCTC 10341 / NRRL NRS-1264 / Gibson 46)

Sub-pathway: 1-deoxy-D-xylulose 5-phosphate from D-glyceraldehyde 3-phosphate and pyruvate
Step 1 of 1: 1-deoxy-D-xylulose-5-phosphate synthase, gene dxs (BLi02598), UniProt Q65HJ2, EC 2.2.1.7
  D-glyceraldehyde 3-phosphate + pyruvate + H(+) = 1-deoxy-D-xylulose 5-phosphate + CO2 [RHEA:12605]
  Cofactors: Mg(2+), thiamine diphosphate
  Function: Catalyzes the acyloin condensation reaction between C atoms 2 and 3 of pyruvate and glyceraldehyde 3-phosphate to yield 1-deoxy-D-xylulose-5-phosphate (DXP).
  Evidence for the pathway: by sequence model

Pathway: 1-deoxy-D-xylulose 5-phosphate biosynthesis (metabolic intermediate biosynthesis) in Bacillus licheniformis (strain ATCC 14580 / DSM 13 / JCM 2505 / CCUG 7422 / NBRC 12200 / NCIMB 9375 / NCTC 10341 / NRRL NRS-1264 / Gibson 46).
